VTH2 (SGD:S000003758)
Organism: Saccharomyces cerevisiae S288C
Type: Gene Ontology causal activity model

Annotated activities:
- VTH2 acts in protein targeting to vacuole [PMID 8636229]
- VTH2 acts in Golgi to vacuole transport [PMID 8662642]
- VTH2 has signal sequence receptor activity [PMID 8636229]
Other statements:
- VTH2 (located in fungal-type vacuole) [PMID 26928762]